HAP2 regulon
Candida glabrata CBS138, YEASTRACT+

Systematic name: CAGL0H07843g
Targets: 1 genes: 0 with DNA binding evidence, 1 with expression evidence, 0 with both
Sign: positive means that the factor raises the gene's expression

RT-PCR - wt vs TF mutant (indirect evidence; PMID 21931845). Strain CBS138. Condition: Control. Genes positively regulated (1):
CYB2
